LlpCT, Crotonobetainyl-CoA:carnitine CoA-transferase (MITE MITE0000228; uniprot UPI0009192F31, genpept SHN27822.1)

Authentic product of BGC not observed. GenPept ID identified in SI of referenced paper.

Reaction 1: acylation. Transfers different Acyl-CoAs onto tyrosine; reaction shown for yunnansin B. N-terminal SFQEDT essential for enzymatic activity.
  CC(C)C[C@H](NC(=O)CNC(=O)[C@H](Cc1ccccc1)NC(=O)[C@H](Cc1ccc(O)cc1)NC(=O)CNC(=O)[C@@H](NC(=O)[C@H](CC(=O)O)NC(=O)[C@H](CCC(=O)O)NC(=O)[C@H](CCC(N)=O)NC(=O)[C@H](Cc1ccccc1)NC(=O)[C@@H](N)CO)[C@@H](C)O)C(=O)N[C@H](C(=O)NCC(=O)N[C@@H](Cc1ccc(O)cc1)C(=O)N[C@@H](CCC(=O)O)C(=O)N[C@@H](CC(N)=O)C(=O)N[C@@H](CC(C)C)C(=O)N[C@@H](Cc1ccccc1)C(=O)N[C@@H](Cc1c[nH]cn1)C(=O)N[C@@H](Cc1ccccc1)C(=O)N[C@@H](Cc1ccc(O)cc1)C(=O)N[C@@H](CC(=O)O)C(=O)N[C@@H](CCCCN)C(=O)N[C@@H](CC(C)C)C(=O)N[C@@H](Cc1c[nH]cn1)C(=O)O)[C@@H](C)O => CC(C)C[C@H](NC(=O)CNC(=O)[C@H](Cc1ccccc1)NC(=O)[C@H](Cc1ccc(O)cc1)NC(=O)CNC(=O)[C@@H](NC(=O)[C@H](CC(=O)O)NC(=O)[C@H](CCC(=O)O)NC(=O)[C@H](CCC(N)=O)NC(=O)[C@H](Cc1ccccc1)NC(=O)[C@@H](N)CO)[C@@H](C)O)C(=O)N[C@H](C(=O)NCC(=O)N[C@@H](Cc1ccc(O)cc1)C(=O)N[C@@H](CCC(=O)O)C(=O)N[C@@H](CC(N)=O)C(=O)N[C@@H](CC(C)C)C(=O)N[C@@H](Cc1ccccc1)C(=O)N[C@@H](Cc1c[nH]cn1)C(=O)N[C@@H](Cc1ccccc1)C(=O)N[C@@H](Cc1ccc(OC(=O)CO)cc1)C(=O)N[C@@H](CC(=O)O)C(=O)N[C@@H](CCCCN)C(=O)N[C@@H](CC(C)C)C(=O)N[C@@H](Cc1c[nH]cn1)C(=O)O)[C@@H](C)O (Acylation of yunnansin B precursor peptide) [intermediate]
  reaction SMARTS: [#6:1]-[#6:2](-[#6:4]/[#6@@:5](-[#6:88](-[#7:90]\[#6@@:91](-[#6@:215](-[#8:217])\[#6:216])-[#6:92](-[#7:94]-[#6:95]-[#6:96](-[#7:98]\[#6@:99](-[#6:108](-[#7:110]\[#6@:111](-[#6:117](-[#7:119]/[#6@:120](-[#6:125](-[#7:127]\[#6@:128](-[#6:133](-[#7:135]/[#6@:136](-[#6:144](-[#7:146]\[#6@:147](-[#6:154](-[#7:156]/[#6@:157](-[#6:165](-[#7:167]\[#6@:168](-[#6:177](-[#7:179]/[#6@:180](-[#6:185](-[#7:187]\[#6@:188](-[#6:194](-[#7:196]/[#6@:197](-[#6:202](-[#7:204]/[#6@:205](-[#6:212](-[#8:214])=[#8:213])-[#6:206]-[#6:207]1:[#7:211]:[#6:210]:[#7:209]:[#6:208]:1)=[#8:203])-[#6:198]-[#6:199](-[#6:201])-[#6:200])=[#8:195])-[#6:189]-[#6:190]-[#6:191]-[#6:192]-[#7:193])=[#8:186])-[#6:181]-[#6:182](-[#8:184])=[#8:183])=[#8:178])-[#6:169]-[#6:170]1:[#6:176]:[#6:175]:[#6:173](-[#8:174]):[#6:172]:[#6:171]:1)=[#8:166])-[#6:158]-[#6:159]1:[#6:164]:[#6:163]:[#6:162]:[#6:161]:[#6:160]:1)=[#8:155])-[#6:148]-[#6:149]1:[#7:153]:[#6:152]:[#7:151]:[#6:150]:1)=[#8:145])-[#6:137]-[#6:138]1:[#6:143]:[#6:142]:[#6:141]:[#6:140]:[#6:139]:1)=[#8:134])-[#6:129]-[#6:130](-[#6:132])-[#6:131])=[#8:126])-[#6:121]-[#6:122](=[#8:124])-[#7:123])=[#8:118])-[#6:112]-[#6:113]-[#6:114](-[#8:116])=[#8:115])=[#8:109])-[#6:100]-[#6:101]1:[#6:107]:[#6:106]:[#6:104](-[#8:105]):[#6:103]:[#6:102]:1)=[#8:97])=[#8:93])=[#8:89])-[#7:6]-[#6:7](-[#6:9]-[#7:10]-[#6:11](\[#6@@:13](-[#7:21]-[#6:22](/[#6@@:24](-[#7:33]-[#6:34](-[#6:36]-[#7:37]-[#6:38](\[#6@:40](-[#6@:85](-[#8:87])/[#6:86])-[#7:41]-[#6:42](/[#6@@:44](-[#7:49]-[#6:50](\[#6@@:52](-[#7:58]-[#6:59](/[#6@@:61](-[#7:67]-[#6:68](/[#6@@:70](-[#7:78]-[#6:79](-[#6@:81](-[#6:83]-[#8:84])/[#7:82])=[#8:80])-[#6:71]-[#6:72]1:[#6:77]:[#6:76]:[#6:75]:[#6:74]:[#6:73]:1)=[#8:69])-[#6:62]-[#6:63]-[#6:64](=[#8:66])-[#7:65])=[#8:60])-[#6:53]-[#6:54]-[#6:55](-[#8:57])=[#8:56])=[#8:51])-[#6:45]-[#6:46](-[#8:48])=[#8:47])=[#8:43])=[#8:39])=[#8:35])-[#6:25]-[#6:26]1:[#6:32]:[#6:31]:[#6:29](-[#8:30]):[#6:28]:[#6:27]:1)=[#8:23])-[#6:14]-[#6:15]1:[#6:20]:[#6:19]:[#6:18]:[#6:17]:[#6:16]:1)=[#8:12])=[#8:8])-[#6:3]>>[#6:3]-[#6:2](-[#6:4]/[#6@@:5](-[#6:88](-[#7:90]\[#6@@:91](-[#6@:215](-[#8:217])\[#6:216])-[#6:92](-[#7:94]-[#6:95]-[#6:96](-[#7:98]\[#6@:99](-[#6:108](-[#7:110]\[#6@:111](-[#6:117](-[#7:119]/[#6@:120](-[#6:125](-[#7:127]\[#6@:128](-[#6:133](-[#7:135]/[#6@:136](-[#6:144](-[#7:146]\[#6@:147](-[#6:154](-[#7:156]/[#6@:157](-[#6:165](-[#7:167]\[#6@:168](-[#6:177](-[#7:179]/[#6@:180](-[#6:185](-[#7:187]\[#6@:188](-[#6:194](-[#7:196]/[#6@:197](-[#6:202](-[#7:204]/[#6@:205](-[#6:212](-[#8:214])=[#8:213])-[#6:206]-[#6:207]1:[#7:211]:[#6:210]:[#7:209]:[#6:208]:1)=[#8:203])-[#6:198]-[#6:199](-[#6:200])-[#6:201])=[#8:195])-[#6:189]-[#6:190]-[#6:191]-[#6:192]-[#7:193])=[#8:186])-[#6:181]-[#6:182](-[#8:184])=[#8:183])=[#8:178])-[#6:169]-[#6:170]1:[#6:176]:[#6:175]:[#6:173](-[#8:174]-[#6](-[#6]-[#8])=[#8]):[#6:172]:[#6:171]:1)=[#8:166])-[#6:158]-[#6:159]1:[#6:160]:[#6:161]:[#6:162]:[#6:163]:[#6:164]:1)=[#8:155])-[#6:148]-[#6:149]1:[#7:153]:[#6:152]:[#7:151]:[#6:150]:1)=[#8:145])-[#6:137]-[#6:138]1:[#6:143]:[#6:142]:[#6:141]:[#6:140]:[#6:139]:1)=[#8:134])-[#6:129]-[#6:130](-[#6:131])-[#6:132])=[#8:126])-[#6:121]-[#6:122](=[#8:124])-[#7:123])=[#8:118])-[#6:112]-[#6:113]-[#6:114](-[#8:116])=[#8:115])=[#8:109])-[#6:100]-[#6:101]1:[#6:107]:[#6:106]:[#6:104](-[#8:105]):[#6:103]:[#6:102]:1)=[#8:97])=[#8:93])=[#8:89])-[#7:6]-[#6:7](-[#6:9]-[#7:10]-[#6:11](\[#6@@:13](-[#7:21]-[#6:22](/[#6@@:24](-[#7:33]-[#6:34](-[#6:36]-[#7:37]-[#6:38](\[#6@:40](-[#6@:85](-[#8:87])/[#6:86])-[#7:41]-[#6:42](/[#6@@:44](-[#7:49]-[#6:50](\[#6@@:52](-[#7:58]-[#6:59](/[#6@@:61](-[#7:67]-[#6:68](/[#6@@:70](-[#7:78]-[#6:79](-[#6@:81](-[#6:83]-[#8:84])/[#7:82])=[#8:80])-[#6:71]-[#6:72]1:[#6:77]:[#6:76]:[#6:75]:[#6:74]:[#6:73]:1)=[#8:69])-[#6:62]-[#6:63]-[#6:64](=[#8:66])-[#7:65])=[#8:60])-[#6:53]-[#6:54]-[#6:55](-[#8:57])=[#8:56])=[#8:51])-[#6:45]-[#6:46](-[#8:48])=[#8:47])=[#8:43])=[#8:39])=[#8:35])-[#6:25]-[#6:26]1:[#6:27]:[#6:28]:[#6:29](-[#8:30]):[#6:31]:[#6:32]:1)=[#8:23])-[#6:14]-[#6:15]1:[#6:16]:[#6:17]:[#6:18]:[#6:19]:[#6:20]:1)=[#8:12])=[#8:8])-[#6:1]
  evidence: Heterologous expression, In vitro assay, Site-directed mutagenesis; doi:10.1021/acs.orglett.5c03981
Reaction 2: acylation. Trasfers different Acyl-Coa onto tyrosine; reaction shown for yunnansin C. N-terminal SFQEDT essential for enzymatic activity.
  CC(C)C[C@H](NC(=O)CNC(=O)[C@H](Cc1ccccc1)NC(=O)[C@H](Cc1ccc(O)cc1)NC(=O)CNC(=O)[C@@H](NC(=O)[C@H](CC(=O)O)NC(=O)[C@H](CCC(=O)O)NC(=O)[C@H](CCC(N)=O)NC(=O)[C@H](Cc1ccccc1)NC(=O)[C@@H](N)CO)[C@@H](C)O)C(=O)N[C@H](C(=O)NCC(=O)N[C@@H](Cc1ccc(O)cc1)C(=O)N[C@@H](CCC(=O)O)C(=O)N[C@@H](CC(N)=O)C(=O)N[C@@H](CC(C)C)C(=O)N[C@@H](Cc1ccccc1)C(=O)N[C@@H](Cc1c[nH]cn1)C(=O)N[C@@H](Cc1ccccc1)C(=O)N[C@@H](Cc1ccc(O)cc1)C(=O)N[C@@H](CC(=O)O)C(=O)N[C@@H](CCCCN)C(=O)N[C@@H](CC(C)C)C(=O)N[C@@H](Cc1c[nH]cn1)C(=O)O)[C@@H](C)O => CCCC(=O)Oc1ccc(C[C@H](NC(=O)[C@H](Cc2ccccc2)NC(=O)[C@H](Cc2c[nH]cn2)NC(=O)[C@H](Cc2ccccc2)NC(=O)[C@H](CC(C)C)NC(=O)[C@H](CC(N)=O)NC(=O)[C@H](CCC(=O)O)NC(=O)[C@H](Cc2ccc(O)cc2)NC(=O)CNC(=O)[C@@H](NC(=O)[C@H](CC(C)C)NC(=O)CNC(=O)[C@H](Cc2ccccc2)NC(=O)[C@H](Cc2ccc(O)cc2)NC(=O)CNC(=O)[C@@H](NC(=O)[C@H](CC(=O)O)NC(=O)[C@H](CCC(=O)O)NC(=O)[C@H](CCC(N)=O)NC(=O)[C@H](Cc2ccccc2)NC(=O)[C@@H](N)CO)[C@@H](C)O)[C@@H](C)O)C(=O)N[C@@H](CC(=O)O)C(=O)N[C@@H](CCCCN)C(=O)N[C@@H](CC(C)C)C(=O)N[C@@H](Cc2c[nH]cn2)C(=O)O)cc1 (Acylation of yunnansin C precursor peptide) [intermediate]
  reaction SMARTS: [#6:1]-[#6:2](-[#6:4]/[#6@@:5](-[#6:88](-[#7:90]\[#6@@:91](-[#6@:215](-[#8:217])\[#6:216])-[#6:92](-[#7:94]-[#6:95]-[#6:96](-[#7:98]\[#6@:99](-[#6:108](-[#7:110]\[#6@:111](-[#6:117](-[#7:119]/[#6@:120](-[#6:125](-[#7:127]\[#6@:128](-[#6:133](-[#7:135]/[#6@:136](-[#6:144](-[#7:146]\[#6@:147](-[#6:154](-[#7:156]/[#6@:157](-[#6:165](-[#7:167]\[#6@:168](-[#6:177](-[#7:179]/[#6@:180](-[#6:185](-[#7:187]\[#6@:188](-[#6:194](-[#7:196]/[#6@:197](-[#6:202](-[#7:204]/[#6@:205](-[#6:212](-[#8:214])=[#8:213])-[#6:206]-[#6:207]1:[#7:211]:[#6:210]:[#7:209]:[#6:208]:1)=[#8:203])-[#6:198]-[#6:199](-[#6:201])-[#6:200])=[#8:195])-[#6:189]-[#6:190]-[#6:191]-[#6:192]-[#7:193])=[#8:186])-[#6:181]-[#6:182](-[#8:184])=[#8:183])=[#8:178])-[#6:169]-[#6:170]1:[#6:176]:[#6:175]:[#6:173](-[#8:174]):[#6:172]:[#6:171]:1)=[#8:166])-[#6:158]-[#6:159]1:[#6:164]:[#6:163]:[#6:162]:[#6:161]:[#6:160]:1)=[#8:155])-[#6:148]-[#6:149]1:[#7:153]:[#6:152]:[#7:151]:[#6:150]:1)=[#8:145])-[#6:137]-[#6:138]1:[#6:143]:[#6:142]:[#6:141]:[#6:140]:[#6:139]:1)=[#8:134])-[#6:129]-[#6:130](-[#6:132])-[#6:131])=[#8:126])-[#6:121]-[#6:122](=[#8:124])-[#7:123])=[#8:118])-[#6:112]-[#6:113]-[#6:114](-[#8:116])=[#8:115])=[#8:109])-[#6:100]-[#6:101]1:[#6:107]:[#6:106]:[#6:104](-[#8:105]):[#6:103]:[#6:102]:1)=[#8:97])=[#8:93])=[#8:89])-[#7:6]-[#6:7](-[#6:9]-[#7:10]-[#6:11](\[#6@@:13](-[#7:21]-[#6:22](/[#6@@:24](-[#7:33]-[#6:34](-[#6:36]-[#7:37]-[#6:38](\[#6@:40](-[#6@:85](-[#8:87])/[#6:86])-[#7:41]-[#6:42](/[#6@@:44](-[#7:49]-[#6:50](\[#6@@:52](-[#7:58]-[#6:59](/[#6@@:61](-[#7:67]-[#6:68](/[#6@@:70](-[#7:78]-[#6:79](-[#6@:81](-[#6:83]-[#8:84])/[#7:82])=[#8:80])-[#6:71]-[#6:72]1:[#6:77]:[#6:76]:[#6:75]:[#6:74]:[#6:73]:1)=[#8:69])-[#6:62]-[#6:63]-[#6:64](=[#8:66])-[#7:65])=[#8:60])-[#6:53]-[#6:54]-[#6:55](-[#8:57])=[#8:56])=[#8:51])-[#6:45]-[#6:46](-[#8:48])=[#8:47])=[#8:43])=[#8:39])=[#8:35])-[#6:25]-[#6:26]1:[#6:32]:[#6:31]:[#6:29](-[#8:30]):[#6:28]:[#6:27]:1)=[#8:23])-[#6:14]-[#6:15]1:[#6:20]:[#6:19]:[#6:18]:[#6:17]:[#6:16]:1)=[#8:12])=[#8:8])-[#6:3]>>[#6:3]-[#6:2](-[#6:4]/[#6@@:5](-[#6:88](-[#7:90]\[#6@@:91](-[#6@:215](-[#8:217])\[#6:216])-[#6:92](-[#7:94]-[#6:95]-[#6:96](-[#7:98]\[#6@:99](-[#6:108](-[#7:110]\[#6@:111](-[#6:117](-[#7:119]/[#6@:120](-[#6:125](-[#7:127]\[#6@:128](-[#6:133](-[#7:135]/[#6@:136](-[#6:144](-[#7:146]\[#6@:147](-[#6:154](-[#7:156]/[#6@:157](-[#6:165](-[#7:167]\[#6@:168](-[#6:177](-[#7:179]/[#6@:180](-[#6:185](-[#7:187]\[#6@:188](-[#6:194](-[#7:196]/[#6@:197](-[#6:202](-[#7:204]/[#6@:205](-[#6:212](-[#8:214])=[#8:213])-[#6:206]-[#6:207]1:[#7:211]:[#6:210]:[#7:209]:[#6:208]:1)=[#8:203])-[#6:198]-[#6:199](-[#6:200])-[#6:201])=[#8:195])-[#6:189]-[#6:190]-[#6:191]-[#6:192]-[#7:193])=[#8:186])-[#6:181]-[#6:182](-[#8:184])=[#8:183])=[#8:178])-[#6:169]-[#6:170]1:[#6:176]:[#6:175]:[#6:173](-[#8:174]-[#6](-[#6]-[#6]-[#6])=[#8]):[#6:172]:[#6:171]:1)=[#8:166])-[#6:158]-[#6:159]1:[#6:160]:[#6:161]:[#6:162]:[#6:163]:[#6:164]:1)=[#8:155])-[#6:148]-[#6:149]1:[#7:153]:[#6:152]:[#7:151]:[#6:150]:1)=[#8:145])-[#6:137]-[#6:138]1:[#6:143]:[#6:142]:[#6:141]:[#6:140]:[#6:139]:1)=[#8:134])-[#6:129]-[#6:130](-[#6:131])-[#6:132])=[#8:126])-[#6:121]-[#6:122](=[#8:124])-[#7:123])=[#8:118])-[#6:112]-[#6:113]-[#6:114](-[#8:116])=[#8:115])=[#8:109])-[#6:100]-[#6:101]1:[#6:107]:[#6:106]:[#6:104](-[#8:105]):[#6:103]:[#6:102]:1)=[#8:97])=[#8:93])=[#8:89])-[#7:6]-[#6:7](-[#6:9]-[#7:10]-[#6:11](\[#6@@:13](-[#7:21]-[#6:22](/[#6@@:24](-[#7:33]-[#6:34](-[#6:36]-[#7:37]-[#6:38](\[#6@:40](-[#6@:85](-[#8:87])/[#6:86])-[#7:41]-[#6:42](/[#6@@:44](-[#7:49]-[#6:50](\[#6@@:52](-[#7:58]-[#6:59](/[#6@@:61](-[#7:67]-[#6:68](/[#6@@:70](-[#7:78]-[#6:79](-[#6@:81](-[#6:83]-[#8:84])/[#7:82])=[#8:80])-[#6:71]-[#6:72]1:[#6:77]:[#6:76]:[#6:75]:[#6:74]:[#6:73]:1)=[#8:69])-[#6:62]-[#6:63]-[#6:64](=[#8:66])-[#7:65])=[#8:60])-[#6:53]-[#6:54]-[#6:55](-[#8:57])=[#8:56])=[#8:51])-[#6:45]-[#6:46](-[#8:48])=[#8:47])=[#8:43])=[#8:39])=[#8:35])-[#6:25]-[#6:26]1:[#6:27]:[#6:28]:[#6:29](-[#8:30]):[#6:31]:[#6:32]:1)=[#8:23])-[#6:14]-[#6:15]1:[#6:16]:[#6:17]:[#6:18]:[#6:19]:[#6:20]:1)=[#8:12])=[#8:8])-[#6:1]
  evidence: Heterologous expression, In vitro assay, Site-directed mutagenesis; doi:10.1021/acs.orglett.5c03981

References: doi:10.1021/acs.orglett.5c03981